Granulomatous Slack Skin
Organism: Homo sapiens
Source: DisGeNet, disease

Members (22):
ARID1A, ATM, BAX, BRAF, CARD11, CD28, CDKN2A, CTCF, CTLA4, DNMT3A, FAS, IRF4, MCL1, MIR22HG, NFKB2, PLCG1, PRKCQ, RHOA, STAT5B, TNFAIP3, TP53, ZEB1